# CKMT2
Type: protein
Organism: Homo sapiens
Identifier: P17540
Protein name: Creatine kinase S-type, mitochondrial

Curated causal relations that act on it:
creatine (small molecule) up-regulates the activity of CKMT2 by chemical activation.
  Evidence (PMID 18502307; Homo sapiens): Creatine kinase catalyses the reversible transphosphorylation of creatine by ATP. In the cell, creatine kinase isoenzymes are specifically localized at strategic sites of ATP consumption to efficiently regenerate ATP in situ via phosphocreatine or at sites of ATP generation to build-up a phosphocreatine pool.